Relations of Homo sapiens DUOX2 in Recon X, through Pathway Commons
The pairs below are inferred automatically from reactions and complexes. Any citations are for those, not for the pair itself.

DUOX2 catalyses a step that follows the step catalysed by ITPA [PMID 10727395, 15677770, 15972824]; NADK [PMID 11594753, 15677770, 15972824]; PPA1 [PMID 10542310, 15533045, 15677770, 15972824].
DUOX2 catalyses a step that precedes the step catalysed by ABTB2 [PMID 1657986, 12054464, 15677770, 15972824]; CAT [PMID 1657986, 10666617, 12054464, 12872997, 15677770, 15972824]; DHFR [PMID 11569919, 15677770, 15972824, 16143537]; EPX [PMID 10464338, 15677770, 15972824]; GPX2 [PMID 8428933, 15677770, 15802613, 15972824, 17015272, 17015273]; GPX4 [PMID 15677770, 15802613, 15972824, 17015272, 17015273]; HMGCS1 [PMID 1643670, 8343533, 15677770, 15972824, 16087479, 16756494 and 1 more]; HMGCS2 [PMID 1643670, 8343533, 15677770, 15972824, 16087479, 16756494 and 1 more]; PNPO [PMID 6380540, 15182361, 15677770, 15972824]; PRDX6 [PMID 9164836, 9665099, 10600166, 10753880, 11013238, 15677770 and 1 more].
DUOX2 controls consumption of NADPH(4-) [PMID 15677770, 15972824]; dioxygen [PMID 11514595, 15677770, 15972824]; proton [PMID 15677770, 15972824].
DUOX2 controls production of hydrogen peroxide [PMID 11514595, 15677770, 15972824].